Neuroimmune signaling integrates central nervous system (CNS) responses to alcohol and stress
Neuroimmune Function and the Consequences of Alcohol Exposure. Fulton T. Crews, et al. Alcohol Res. 2015;37(2):331-351. PMC4590627, F6

Neuroimmune signaling integrates central nervous system (CNS) responses to alcohol and stress. (Left) Stressors activate the body’s stress response system, which is comprised of the hypothalamus, pituitary gland, and adrenal glands (i.e., HPA axis) as well as the stress hormones they produce (e.g., adrenocorticotropic hormone and glucocorticoids). Stress also activates the sympathetic nervous system, which secretes catecholamines. These hormones act on various organs and tissues that are part of the immune system. In response, immune cells secrete cytokines that via the blood are transported to the brain. There, these cytokines lead to brain neuroimmune-gene induction that sensitizes stress-response pathways. At the same time, the immune system communicates with the CNS through sensory (afferent) nerves that activate the brain in response to stressful stimuli. This communication pathway involves particularly the vagus nerve and the nucleus tractus solitarius in the brain stem. (Right) Alcohol influences neuroimmune signaling via its effects on the gastrointestinal tract. Consumed ethanol enters the stomach and gut and makes them “leaky” by inducing the release of high-mobility group box 1 (HMGB1), which in turn activates Toll-like receptor 4 (TLR4) in the gut. As a result, bacterial products such as lipopolysaccharide (LPS) can enter the blood and reach the liver. Both LPS and ethanol (which also reaches the liver via the circulation) contribute to inflammatory reactions in the liver, which lead to release of tumor necrosis factor-alpha (TNF-α) and other proinflammatory cytokines from the liver. These proinflammatory cytokines in the blood enter the brain and increase neuroimmune-gene expression. Chronic ethanol also increases expression of HMGB1–TLR4 signaling in the brain, leading to persistent and progressive increases in neuroimmune-gene expression in the brain.

Possible Homo sapiens genes, matched automatically to the figure's text: PF4, TLR6, PPBP, CXCL13, CXCL11, TLR7, CXCL9, TLR2, NFKB1, CXCL10, TLR1, TMEM121, CXCL6, TLR9, CXCL1, CXCL14, CXCL5, CXCL12, TLR10, CXCL3, CXCL2, TNF, TLR4, TLR5, TLR8, CXCL8, TLR3, IRF6, HMGB1
